MNXR206698: reaction in the MetaNetX namespace

Reaction: 6(R)-hydroxy-tetradeca-2E,4E,8Z-trienoate + H(+) + NADPH = 6(R)-hydroxy-tetradeca-2E,8Z-dienoate + NADP(+)
Mass and charge balanced.

The same reaction in each source database:
- VMH RE3392M: h + Nicotinamide adenine dinucleotide phosphate - reduced + 6(R)-hydroxy-tetradeca-2E,4E,8Z-trienoate => Nicotinamide adenine dinucleotide phosphate + 6(R)-hydroxy-tetradeca-2E,8Z-dienoate
